Published model iRS1563: Valine, leucine and isoleucine degradation
Organism: Zea mays
27 reactions and 40 genes.
The model file names no subsystems; reactions are grouped by the subsystem or pathway that their identifiers have in BiGG, VMH, KEGG or MetaCyc, so a group may be only a fragment of its pathway.

- (R)-Methylmalonyl-CoA <=> Succinyl-CoA in the cytoplasm. (R)-Methylmalonyl-CoA CoA-carbonylmutase, encoded by LOC100273486.
- L-Glutamate + 4-Methyl-2-oxopentanoate => 2-Oxoglutarate + L-Leucine in the cytoplasm. L-Leucine:2-oxoglutarate aminotransferase, encoded by GRMZM2G012966.
- (S)-3-Hydroxy-3-methylglutaryl-CoA <=> H2O + 3-Methylglutaconyl-CoA in the cytoplasm. (S)-3-Hydroxy-3-methylglutaryl-CoA hydro-lyase (trans-3-methylglutaconyl-CoA-forming), encoded by LOC100280338 or LOC103651634 or LOC103627780 or LOC103627780 or LOC100282615 or GRMZM2G068378 or LOC100282635 or LOC103627780 or LOC100280338 or LOC103627780 or LOC103627780 or LOC103627568 or LOC100382408 or LOC100382408 or LOC100192061 or LOC100384825 or LOC100192477 or LOC100193858 or LOC100278369.
- L-Glutamate + (S)-3-Methyl-2-oxopentanoic acid => 2-Oxoglutarate + L-Isoleucine in the cytoplasm. L-Isoleucine:2-oxoglutarate aminotransferase, encoded by LOC100281175.
- Hydrogen-acceptor + 2-Methylbutanoyl-CoA <=> Hydrogen-donor + 2-Methylbut-2-enoyl-CoA in the cytoplasm. 2-Methylbutanoyl-CoA:(acceptor) oxidoreductase, encoded by LOC103638216 and LOC100274124 and LOC100272842 and GRMZM2G458161 and LOC103625794 and LOC100282861.
- Hydrogen-acceptor + 2-Methylpropanoyl-CoA <=> Hydrogen-donor + 2-Methylprop-2-enoyl-CoA in the cytoplasm. 2-methylpropanoyl-CoA:(acceptor) 2,3-oxidoreductase, encoded by LOC542549.
- Hydrogen-acceptor + (S)-2-Methylbutanoyl-CoA <=> Hydrogen-donor + 2-Methylbut-2-enoyl-CoA in the cytoplasm. (S)-2-methylbutanoyl-CoA:acceptor 2,3-oxidoreductase, encoded by LOC100193331 or LOC100193331.
- H2O + 2-Methylbut-2-enoyl-CoA => (2S,3S)-3-Hydroxy-2-methylbutanoyl-CoA in the cytoplasm. (2S,3S)-3-Hydroxy-2-methylbutanoyl-CoA hydro-liase, encoded by LOC100282748.
- NAD+ + (2S,3S)-3-Hydroxy-2-methylbutanoyl-CoA <=> NADH + H+ + 2-Methylacetoacetyl-CoA in the cytoplasm. (2S,3S)-3-hydroxy-2-methylbutanoyl-CoA:NAD+ oxidoreductase, encoded by LOC100193331 or LOC100193331.
- CoA + 2-Methylacetoacetyl-CoA => Acetyl-CoA + Propanoyl-CoA in the cytoplasm. acetyl-CoA:propanoyl-CoA 2-C-acetyltransferase; 2-methylacetoacetyl-CoA thiolase, encoded by LOC103634830.
- H2O + 2-Methylprop-2-enoyl-CoA => (S)-3-Hydroxyisobutyryl-CoA in the cytoplasm. (S)-3-Hydroxyisobutyryl-CoA hydro-lyase, encoded by LOC100125649.
- H2O + (S)-3-Hydroxyisobutyryl-CoA <=> CoA + H+ + (S)-3-Hydroxyisobutyrate in the cytoplasm. (S)-3-Hydroxyisobutyryl-CoA hydrolase, encoded by LOC103650025.
- NAD+ + (S)-3-Hydroxyisobutyrate <=> NADH + H+ + (S)-Methylmalonate semialdehyde in the cytoplasm. 3-Hydroxy-2-methylpropanoate:NAD+ oxidoreductase, encoded by LOC541913 or LOC100382449.
- NAD+ + CoA + (S)-Methylmalonate semialdehyde => NADH + CO2 + Propanoyl-CoA in the cytoplasm. (S)-Methylmalonate semialdehyde:NAD+ oxidoreductase (CoA-propanoylating), encoded by LOC542055.
- H2O + NAD+ + (S)-Methylmalonate semialdehyde => NADH + 2 H+ + Methylmalonate in the cytoplasm. (S)-Methylmalonate semialdehyde:NAD+ oxidoreductase, encoded by LOC100216767.
- H2O + Oxygen + H+ + (S)-Methylmalonate semialdehyde => 2 H2O2 + Methylmalonate in the cytoplasm. (S)-Methylmalonate semialdehyde:oxygen oxidoreductase, encoded by LOC541614 or LOC541614.
- CoA + [Dihydrolipoyllysine-residue (2-methylpropanoyl)transferase] => Enzyme N6-(dihydrolipoyl)lysine + (S)-2-Methylbutanoyl-CoA in the cytoplasm. (S)-2-methylbutanoyl-CoA:enzyme N6-(dihydrolipoyl)lysine S-(2-methylbutanoyl)transferase, no gene assigned.
- 3-Hydroxyisovaleryl-CoA <=> H2O + 3-Methylcrotonyl-CoA in the cytoplasm. 3-Hydroxyisopentyl-CoA hydro-lyase, no gene assigned.
- ATP + HCO3- + 3-Methylcrotonyl-CoA => ADP + Orthophosphate + 2 H+ + 3-Methylglutaconyl-CoA in the cytoplasm. 3-Methylcrotonoyl-CoA:carbon-dioxide ligase (ADP-forming), encoded by LOC100274106.
- CoA + [Dihydrolipoyllysine-residue (2-methylpropanoyl)transferase] => 2-Methylpropanoyl-CoA + Enzyme N6-(dihydrolipoyl)lysine in the cytoplasm. 2-methylpropanoyl-CoA:enzyme N6-(dihydrolipoyl)lysine S-(2-methylpropanoyl)transferase, encoded by GRMZM2G410515.
- FAD + 3-Methylbutanoyl-CoA => FADH2 + 3-Methylcrotonyl-CoA in the cytoplasm. 3-Methylbutanoyl-CoA:(acceptor) 2,3-oxidoreductase, no gene assigned.
- CoA + [Dihydrolipoyllysine-residue (2-methylpropanoyl)transferase] => 3-Methylbutanoyl-CoA + Enzyme N6-(dihydrolipoyl)lysine in the cytoplasm. 3-methylbutanoyl-CoA:enzyme N6-(dihydrolipoyl)lysine S-(3-methylbutanoyl)transferase, encoded by LOC100383579 and LOC100383579.
- Thiamin diphosphate + H+ + 3-Methyl-2-oxobutanoic acid => CO2 + 2-Methyl-1-hydroxypropyl-ThPP in the cytoplasm. rxn07430, encoded by GRMZM2G062029 or (GRMZM2G062029 and GRMZM2G062029).
- Enzyme N6-(lipoyl)lysine + 2-Methyl-1-hydroxypropyl-ThPP => Thiamin diphosphate + [Dihydrolipoyllysine-residue (2-methylpropanoyl)transferase] in the cytoplasm. rxn07431, encoded by LOC100273014.
- Thiamin diphosphate + H+ + 4-Methyl-2-oxopentanoate => CO2 + 3-Methyl-1-hydroxybutyl-ThPP in the cytoplasm. rxn07432, encoded by LOC100283589.
- Enzyme N6-(lipoyl)lysine + 3-Methyl-1-hydroxybutyl-ThPP => Thiamin diphosphate + [Dihydrolipoyllysine-residue (2-methylpropanoyl)transferase] in the cytoplasm. rxn07433, encoded by AC203966.5_FG005 or AC203966.5_FG005 or AC203966.5_FG005.
- Thiamin diphosphate + H+ + (S)-3-Methyl-2-oxopentanoic acid => CO2 + 2-Methyl-1-hydroxybutyl-ThPP in the cytoplasm. rxn07434, encoded by AC203966.5_FG005 or AC203966.5_FG005 or AC203966.5_FG005.